MNXR143891: 2'-hydroxy 3,6,7,4'-methylquercetagetin 3'-O-glucosyltransferase

Reaction: UDP (MNXM1102128) + 2'-hydroxy 3,6,7,4'-tetramethylquercetagetin 3'-O-beta-D-glucoside (MNXM114437) + H(+) (MNXM1) = 2'-hydroxy 3,6,7,4'-tetramethylquercetagetin (MNXM114341) + UDP-alpha-D-glucose (MNXM1364019)
Mass and charge balanced.
EC numbers: 2.4.1

The same reaction in each source database:
- MetaCyc RXN-13850 (2'-hydroxy 3,6,7,4'-methylquercetagetin 3'-O-glucosyltransferase): UDP-alpha-D-glucose + 2'-hydroxy 3,6,7,4'-tetramethylquercetagetin => 2'-hydroxy 3,6,7,4'-tetramethylquercetagetin 3'-O-beta-D-glucoside + UDP + H+
- ModelSEED rxn42367 (2'-hydroxy 3,6,7,4'-methylquercetagetin 3'-O-glucosyltransferase): UDP-glucose + 2'-hydroxy 3,6,7,4'-tetramethylquercetagetin = UDP + 2'-hydroxy 3,6,7,4'-tetramethylquercetagetin 3'-O-beta-D-glucoside
